MNXR187345: reaction in the MetaNetX namespace

Reaction: 2 beta-D-GlcpNAc-(1->4)-beta-D-GlcpA (MNXM731994) = Hyaluronan (MNXM738291) + H2O (WATER)
Not balanced or not checked.
Compounds:
- beta-D-GlcpNAc-(1->4)-beta-D-GlcpA (MNXM731994; chebi:150712), C14H23NO12, charge 0, SMILES CC(=O)N[C@H]1[C@H](O[C@H]2[C@H](O)[C@@H](O)[C@H](O)O[C@@H]2C(=O)O)O[C@H](CO)[C@@H](O)[C@@H]1O
- Hyaluronan (MNXM738291; seedM:cpd27261), C28H40N2O23*2, charge -2, SMILES [*]O[C@@H]1O[C@H](C(=O)[O-])[C@@H](O[C@@H]2O[C@H](CO)[C@@H](O)[C@H](O[C@@H]3O[C@H](C(=O)[O-])[C@@H](O[C@@H]4O[C@H](CO)[C@@H](O)[C@H](O[*])[C@H]4NC(C)=O)[C@H](O)[C@H]3O)[C@H]2NC(C)=O)[C@H](O)[C@H]1O
- H2O (WATER; mnx:WATER), H2O, charge 0, SMILES [H]O[H]

The same reaction in each source database:
- ModelSEED rxn47239: H2O + Hyaluronan = 2 Hyaluronate
